Relations of Homo sapiens LINC02911 in Comparative Toxicogenomics Database, through Pathway Commons

LINC02911 is affected by 4,4'-sulfonyldiphenol [PMID 31601247].